WHAMMP1 (Homo sapiens): relations recorded in Comparative Toxicogenomics Database

WHAMMP1 is affected by fipronil [PMID 28991164]; methylisothiazolinone [PMID 31629900].